Pivotal signaling cascades in peripheral nerve regeneration (PNR)
Emerging role of extracellular vesicles and exogenous stimuli in molecular mechanisms of peripheral nerve regeneration. Yara Izhiman, et al. Front Cell Neurosci. 2024;18(NA). PMC10989355, F1

Overview of the pivotal signaling cascades in peripheral nerve regeneration (PNR). The intracellular regulation of Schwann cells (SCs) is facilitated by the JNK/c-Jun, PI3K/Akt/mTOR, and RAS/ERK signaling pathways with main activators being growth factors BDNF, NGF, and NT3. As for nerve cells, intracellular regulation is facilitated by the RhoA/ROCK, PI3K/Akt/mTOR, and RAS/ERK signaling pathways with main activators being growth factors NGF, GDNF, and BDNF. These intracellular pathways regulate axonal outgrowth, SCs reprogramming, nerve myelination and survival. For a more detailed schematic, please refer to Li et al. (2020). NGF, nerve growth factor; BDNF, brain-derived neurotrophic factor; GDNF, glial cell line-derived neurotrophic factor; NT3, neurotrophin-3; Trk, tropomyosin receptor kinase A; p75 NTR, p75 neurotrophin receptor; FRS-2, fibroblast growth factor (FGF) receptor substrate 2; GRB-2, growth factor receptor-bound protein 2; SOS, son of sevenless; Gab1, GRB2-associated binding protein 1; MEK, mitogen-activated protein kinase kinase; MEKK4/7, mitogen-activated protein kinase kinase kinase 4/7; MKK4/7, mitogen-activated protein kinase kinase 4/7; ERK, extracellular signal-regulated kinase; RTK, receptor tyrosine kinase; c-Jun, Jun proto-oncogene; JNK, c-Jun N-terminal kinase; ROCK, Rho-associated protein kinase; LIMK, LIM domain-containing kinase; mTOR, mammalian target of rapamycin; GSK3β, glycogen synthase kinase-3β; RhoA, Ras homolog family member A; PI3K, phosphoinositide 3-kinase; AKT, Protein kinase B; RAS, rat sarcoma; RAF, rapidly accelerated fibrosarcoma

Candidate Homo sapiens genes, from OCR of the figure and alias matching: NGF, GDNF, RHOA, BDNF, FRS2, GRB2, GAB1, GSK3B, MTOR
